TGFA overexpression
KEGG variant 7039v1, Homo sapiens
Type: Gain of function
Gene: TGFA  protransforming growth factor alpha isoform 1 preproprotein

Variations
overexpression

Networks
ERK signaling (cancer) (nt06210)
PI3K signaling (cancer) (nt06214)
Calcium signaling (cancer) (nt06220)
Colorectal cancer (nt06260)
Hepatocellular carcinoma (nt06263)
MAPK signaling (nt06526)
Calcium signaling (nt06528)
PI3K signaling (nt06530)

Diseases
Colorectal cancer (H00020)
Hepatocellular carcinoma (H00048)

References
Breuhahn K et al. Dysregulation of growth factor signaling in human hepatocellular carcinoma. Oncogene 25:3787-800 (2006) doi:10.1038/sj.onc.1209556
Kiss A et al. Analysis of transforming growth factor (TGF)-alpha/epidermal growth factor receptor, hepatocyte growth Factor/c-met,TGF-beta receptor type II, and p53 expression in human hepatocellular carcinomas. Clin Cancer Res 3:1059-66 (1997) PMID:9815784
Yarden Y and Sliwkowski MX. Untangling the ErbB signalling network. Nat Rev Mol Cell Biol 2:127-37 (2001) doi:10.1038/35052073
